ERG (Homo sapiens): relations recorded in PhosphoSitePlus

ERG has its phosphorylation controlled by CSNK1A1 [PMID 26344095, 26344096]; GSK3B [PMID 32871104]; MAPK1 [PMID 22115753, 22497526, 23918819, 24275569, 24719451, 25885538 and 3 more]; WEE1 [PMID 32871104].
ERG has its state changed by MAPK1 [PMID 15082862, 22115753, 22497526, 23918819, 24275569, 24719451 and 4 more].